Compound: Anthopleurine
KEGG compound C16994

[Properties]
Formula: C7H15NO4
Exact mass: 177.1001
Mol weight: 177.1983

[Cross-references]
CAS: 56595-17-6
PubChem: 96023480
ChEBI: 80848
NIKKAJI: J11.151A
